Protein: ETS1 (ETS proto-oncogene 1, transcription factor)
Organism: Homo sapiens
Source: PhosphoSitePlus regulatory sites
Protein type: DNA-binding; Motility/polarity/chemotaxis; Oncoprotein; Transcription factor
UniProt: P14921

Modified sites with a known effect (9):
- T38 phosphorylation: CADVPLLtPSSKEMM | function: activity, induced; protein stabilization; molecular association, regulation; ubiquitination | process: carcinogenesis, induced; cell growth, inhibited; cell differentiation, induced; apoptosis, inhibited; transcription, induced; transcription, altered; cell growth, altered | protein binding: HUWE1 (disrupted) | note: Substitution of T38A enhances Ets-1 rescue of CSFR  defective receptor (Y809F). ; inhibits ubiquitination | PMID 12048211; 21441955; 32131547; 34900980; 8552081; 8761310
- S251 phosphorylation: GKLGGQDsFESIESY | domain Ets1_N_flank | function: molecular association, regulation; activity, inhibited | process: transcription, inhibited | other binding: DNA (disrupted) | PMID 12475968
- S257 phosphorylation: DSFESIEsYDSCDRL | domain Ets1_N_flank | function: molecular association, regulation; activity, inhibited | process: transcription, inhibited | other binding: DNA (disrupted) | PMID 12475968
- T265 phosphorylation: YDSCDRLtQSWSSQS | domain Ets1_N_flank | function: activity, induced; protein stabilization; molecular association, regulation | process: carcinogenesis, induced; cell motility, induced; transcription, induced; signaling pathway regulation | protein binding: p300 (induced) | other binding: DNA (induced) | note: transcriptional activation of  matrix metalloproteinase (MMP)-9; inhibits ubiquitination, regulates GSK3?/ETS1/MMP-9 signaling | PMID 34023818
- S269 phosphorylation: DRLTQSWsSQSSFNS | domain Ets1_N_flank | function: activity, induced; protein stabilization; molecular association, regulation | process: carcinogenesis, induced; cell motility, induced; transcription, induced; signaling pathway regulation | protein binding: p300 (induced) | other binding: DNA (induced) | note: transcriptional activation of  matrix metalloproteinase (MMP)-9; inhibits ubiquitination, regulates GSK3?/ETS1/MMP-9 signaling | PMID 34023818
- S276 phosphorylation: SSQSSFNsLQRVPSY | domain Ets1_N_flank | function: protein stabilization; molecular association, regulation | protein binding: COP1 (induced) | PMID 25117710
- S282 phosphorylation: NSLQRVPsYDSFDSE | domain Ets1_N_flank | function: protein stabilization; molecular association, regulation; activity, inhibited | process: transcription, inhibited | protein binding: COP1 (induced) | other binding: DNA (disrupted) | note: induces autoinhibition | PMID 12475968; 25024220; 25117710
- Y283 phosphorylation: SLQRVPSyDSFDSED | domain Ets1_N_flank | function: protein stabilization; molecular association, regulation | process: carcinogenesis, induced; cell motility, induced; transcription, altered | protein binding: COP1 (disrupted); SP1 (induced) | PMID 25117710; 36305724
- S285 phosphorylation: QRVPSYDsFDSEDYP | domain Ets1_N_flank | function: molecular association, regulation; activity, inhibited | process: transcription, inhibited | other binding: DNA (disrupted) | note: induces autoinhibition | PMID 12475968; 25024220
